A KEGG module

## Reaction steps
1) S,S-Dimethyl-beta-propiothetin => Dimethyl sulfide + Propenoyl-CoA. S,S-Dimethyl-beta-propiothetin + ATP + CoA <=> Dimethyl sulfide + Propenoyl-CoA + ADP + Orthophosphate (R13453); catalysed by DMSP lyase (dddX, K28072).
2) Propenoyl-CoA => Dimethyl sulfide + Propanoyl-CoA. Propanoyl-CoA + NADP+ <=> Propenoyl-CoA + NADPH + H+ (R00919, EC 1.3.1.84, 1.3.1.-); catalysed by acrylyl-CoA reductase (NADPH) (acuI, K19745). Genes: E. coli yhdH.

## Required orthologs, block by block
1) DMSP lyase (dddX, K28072)
2) acrylyl-CoA reductase (NADPH) (acuI, K19745)

## Logical definition
K28072 K19745

## Organisms with the complete set
  3 genomes: Bacteria 3
  Including Psychrobacter sp. P2G3, Psychrobacter sp. P11G5, Sporosarcina sp. P33

This module is Dimethylsulfoniopropionate (DMSP) degradation, cleavage pathway, DMSP => propionyl-CoA.
KEGG module M00993
Class: Pathway modules > Energy metabolism > Sulfur metabolism

## Pathways
  Propanoate metabolism (map00640)
  Sulfur metabolism (map00920)
  Metabolic pathways (map01100)
  Microbial metabolism in diverse environments (map01120)
  Sulfur cycle (map01320)

## References
  Li CY et al. A novel ATP dependent dimethylsulfoniopropionate lyase in bacteria that releases dimethyl sulfide and acryloyl-CoA. Elife 10:64045 (2021) doi:10.7554/eLife.64045
  He X-Y et al. SAR92 clade bacteria are potentially important DMSP degraders and sources of  climate-active gases in marine environments. mBio 14:e0146723 (2023) doi:10.1128/mbio.01467-23
